# BMP2
Organism: Homo sapiens

Complexes listed under this subunit:
BMP2 x4 [PDB; PDB:6omn]
BMP2, NOG [PDB; PDB:7ag0]
BMP2 x2, RGMA [PDB; PDB:4uhy]
BMP2 x2, HJV x2 [PDB; PDB:4ui1]
BMP2 x2, GDF5 x2 [PDB; PDB:8e3g]
BMP2, RGMB x2, NEO1 [PDB; PDB:4ui2]
BMP2 x2, RGMB [PDB; PDB:4uhz, PDB:4ui0]
CHL2-BMP2 complex: BMP2, CHRDL2 [CORUM, Compleat; PMID 17483092]
CHL2-BMP2-TSG complex: BMP2, CHRDL2, TWSG1 [CORUM, Compleat; PMID 17483092]